EC 4.99.1.11: sirohydrochlorin nickelchelatase

Class: Lyases (EC 4.-.-.-) > Other lyases (EC 4.99.-.-) > Other lyases (EC 4.99.1.-)
Reaction catalysed:
- Ni-sirohydrochlorin + 2 H(+) = sirohydrochlorin + Ni(2+)
Rhea reactions: Ni-sirohydrochlorin + 2 H(+) = sirohydrochlorin + Ni(2+) (RHEA:52796)
Comments:
- The enzyme, studied from the methanogenic archaeon Methanosarcina acetivorans, participates in the biosynthesis of the nickel-containing tetrapyrrole cofactor coenzyme F430, which is required by EC 2.8.4.1.
- It catalyzes the insertion of the nickel ion into sirohydrochlorin.
Pathways recorded on its proteins:
- Cofactor biosynthesis; adenosylcobalamin biosynthesis; cob(II)yrinate a,c-diamide from sirohydrochlorin (anaerobic route) (9)

Swiss-Prot proteins (9 in 9 organisms):
- Methanocaldococcus jannaschii (strain ATCC 43067 / DSM 2661 / JAL-1 / JCM 10045 / NBRC 100440) (Methanococcus jannaschii): cbiX (Q58380)
- Methanococcoides burtonii (strain DSM 6242 / NBRC 107633 / OCM 468 / ACE-M): cbiX (Q12X56)
- Methanococcus aeolicus (strain ATCC BAA-1280 / DSM 17508 / OCM 812 / Nankai-3): cbiX (A6UWT5)
- Methanococcus maripaludis (strain DSM 14266 / JCM 13030 / NBRC 101832 / S2 / LL): cbiX (P61819)
- Methanopyrus kandleri (strain AV19 / DSM 6324 / JCM 9639 / NBRC 100938): cbiX (Q8TY77)
- Methanosarcina acetivorans (strain ATCC 35395 / DSM 2834 / JCM 12185 / C2A): cbiX (Q8TJZ5)
- Methanosarcina barkeri (strain Fusaro / DSM 804): cbiX (P61816)
- Methanosarcina mazei (strain ATCC BAA-159 / DSM 3647 / Goe1 / Go1 / JCM 11833 / OCM 88) (Methanosarcina frisia): cbiX (Q8PZH6)
- Methanothermobacter thermautotrophicus (strain ATCC 29096 / DSM 1053 / JCM 10044 / NBRC 100330 / Delta H) (Methanobacterium thermoautotrophicum): cbiX (O27448)
